Reaction: an oxidized cytochrome c552 + a reduced rusticyanin = a reduced cytochrome c552 + an oxidized rusticyanin
Mass and charge balanced.

The same reaction in each source database:
- ModelSEED: Cytochromes-C552-Ox + Reduced-Rusticyanins = Cytochromes-C552-Red + Oxidized-Rusticyanins

Names: RXN-12076.c

Source identifiers: ModelSEED rxn22374
MetaNetX MNXR176258
